Gluconeogenesis in Acidithiobacillus ferrooxidans (strain ATCC 23270 / DSM 14882 / CIP 104768 / NCIMB 8455) (Ferrobacillus ferrooxidans (strain ATCC 23270))

Class: Carbohydrate biosynthesis

Member: Triosephosphate isomerase, gene tpiA (AFE_2633), UniProt B7J7U7, EC 5.3.1.1
  D-glyceraldehyde 3-phosphate = dihydroxyacetone phosphate [RHEA:18585]
  Location: Cytoplasm
  Function: Involved in the gluconeogenesis. Catalyzes stereospecifically the conversion of dihydroxyacetone phosphate (DHAP) to D-glyceraldehyde-3-phosphate (G3P).
  Evidence for the pathway: by sequence model
